MNXR189886: UDP-N-acetyl-D-glucosamine 2-epimerase (Hydrolysis)

Reaction: UDP (MNXM1102128) + N-acetyl-D-mannosamine (MNXM1105881) + H(+) (MNXM1) = UDP-N-acetyl-alpha-D-glucosamine (MNXM1104529) + H2O (WATER)
Mass and charge balanced.
Compounds:
- UDP (MNXM1102128; chebi:58223), C9H11N2O12P2, charge -3, SMILES O=C1C=CN([C@@H]2O[C@H](COP(=O)([O-])OP(=O)([O-])[O-])[C@@H](O)[C@H]2O)C(=O)N1
- N-acetyl-D-mannosamine (MNXM1105881; chebi:63153), C8H15NO6, charge 0, SMILES CC(=O)N[C@@H]1C(O)O[C@H](CO)[C@@H](O)[C@@H]1O
- H(+) (MNXM1; mnx:PROTON), H, charge 1, SMILES [H+]
- UDP-N-acetyl-alpha-D-glucosamine (MNXM1104529; chebi:57705), C17H25N3O17P2, charge -2, SMILES CC(=O)N[C@H]1[C@@H](OP(=O)([O-])OP(=O)([O-])OC[C@H]2O[C@@H](N3C=CC(=O)NC3=O)[C@H](O)[C@@H]2O)O[C@H](CO)[C@@H](O)[C@@H]1O
- H2O (WATER; mnx:WATER), H2O, charge 0, SMILES [H]O[H]
EC numbers: 3.2.1.183 (UDP-N-acetylglucosamine 2-epimerase (hydrolyzing)); 5.1.3.14 (UDP-N-acetylglucosamine 2-epimerase (non-hydrolyzing)); 5.1.3.7 (UDP-N-acetylglucosamine 4-epimerase)

The same reaction in each source database:
- BiGG UAG2EMA (UDP-N-acetyl-D-glucosamine 2-epimerase (Hydrolysis)): N-Acetyl-D-mannosamine + H+ + UDP C9H11N2O12P2 = H2O H2O + UDP-N-acetyl-D-glucosamine
- BiGG r0113 (UDP-N-acetyl-D-glucosamine 2-epimerase Aminosugars metabolism): H+ + UDP C9H11N2O12P2 + N-Acetyl-D-mannosamine = H2O H2O + UDP-N-acetyl-D-glucosamine
- KEGG R00414 (UDP-N-acetyl-D-glucosamine 2-epimerase): UDP-N-acetyl-alpha-D-glucosamine + H2O <=> N-Acetyl-D-mannosamine + UDP
- ModelSEED rxn00292 (UDP-N-acetyl-D-glucosamine 2-epimerase; R00414; UDP-N-acetyl-D-glucosamine 2-epimerase (Hydrolysis)): H2O + UDP-N-acetylglucosamine = UDP + N-Acetyl-D-mannosamine
- VMH UAG2EMA: Water + UDP-N-acetyl-alpha-D-glucosamine(2-) => h + UDP + N-acetyl-D-mannosamine
- VMH UAG2EMAi: Water + UDP-N-acetyl-alpha-D-glucosamine(2-) => h + UDP + N-acetyl-D-mannosamine
- VMH r0113: Water + UDP-N-acetyl-alpha-D-glucosamine(2-) => h + UDP + N-acetyl-D-mannosamine
